Operon: hslR-hslO
Species: Escherichia coli K-12 MG1655
Database: RegulonDB 14.5
Location: 3528669-3530652, forward strand
Promoter sequences: the transcription start is the capital letter

Genes in order:
1. yrfG (b3399): purine nucleotidase
2. hslR (b3400): heat shock protein Hsp15
3. hslO (b3401): molecular chaperone Hsp33

Transcription units:
- yrfG, hslR, from promoter yrfGp (sigma32). Weak evidence.
- hslO. Weak evidence.
- hslR, hslO, from promoter hslRp (sigma32), start -238 from hslR, sequence gagcataccggtctggacgcacaccttgatttattactttccacccacacatttggttatCcgaaagaggatcagcggtta. Weak evidence, PMID 16818608.
